MNXR194828: (S)-hydroxynitrile lyase

Reaction: cyanide + H(+) + 5-methyl-2-hexanone = (2S)-2-Hydroxy-2,5-dimethylhexanenitrile
Mass and charge balanced.
Compounds:
- cyanide (MNXM1107738; chebi:17514), CN, charge -1, SMILES [C-]#N
- H(+) (MNXM1; mnx:PROTON), H, charge 1, SMILES [H+]
- 5-methyl-2-hexanone (MNXM99401; chebi:88432), C7H14O, charge 0, SMILES CC(=O)CCC(C)C
- (2S)-2-Hydroxy-2,5-dimethylhexanenitrile (MNXM1133023; sabiorkM:31483), C8H15NO, charge 0, SMILES CC(C)CC[C@](C)(O)C#N
EC numbers: 4.1.2.47 ((S)-hydroxynitrile lyase)

The same reaction in each source database:
- SABIO-RK 15368: Cyanide + 5-Methyl-2-hexanone = (2S)-2-Hydroxy-2,5-dimethylhexanenitrile
